Organism: Escherichia coli K-12
Cofactors: Magnesium
EC: 3.1.3.-

## Reactions catalysed
5-Amino-6-(5'-phosphoribitylamino)uracil + Water => Phosphate + 5-Amino-6-ribitylamino uracil

## Function
Involved in catalytic activity. Catalyzes the dephosphorylation of the artificial chromogenic substrate p-nitrophenyl phosphate (pNPP) and of the natural substrates FMN and beta-glucose 1-phosphate.

Enzyme or complex:  5-amino-6-(5-phospho-D-ribitylamino)uracil phosphatase II (Phosphatase ybjI, ybjI, UniProt P75809)